Organism: Homo sapiens

Regulation collected from pathway and interaction resources:
1. PRKCA (Protein kinase C alpha type) activates [this gene product] [NetworKIN, PhosphoSite, SIGNOR; PMID 17570479, 21728994, 26977884]
2. CREB1 (Cyclic AMP-responsive element-binding protein 1) activates [this gene product] [SPIKE; PMID 20864035]
3. AR (Androgen receptor) regulates transcription of [this gene product] [HTRIdb; PMID 20610535]
4. FOXP3 (Forkhead box protein P3) regulates transcription of [this gene product] [HTRIdb; PMID 20554955]
5. hsa-miR-126 targets the mRNA of [this gene product] [miRTarBase; PMID 22170610]
6. Phosphorylation at Ser274 by PRKCA [PhosphoSite, SIGNOR; PMID 21728994]
7. Phosphorylation at Ser299 by PRKCA [PhosphoSite, SIGNOR; PMID 21728994]
8. Binding partners, no direction known: AGTRAP [HPRD, IntAct, SPIKE; PMID 16189514, 19060904, 25416956]

Intercellular roles and location: intracellular

Target: PITPNC1
Identifier: Q9UKF7
Protein name: Cytoplasmic phosphatidylinositol transfer protein 1